One subsystem of iB21_1397, a genome-scale metabolic model of Escherichia coli BL21(DE3): 2 reactions and 4 genes.

1. Penicillin transport via outer membrane porin
   Penicillin G [extracellular space] ⇌ Penicillin G [periplasm]
   Genes: phoE or ompF or ompN or ompC
   MetaNetX MNXR102484

2. 6 aminopenicillanic acid transport via outer membrane porin
   6 Aminopenicillanic acid [extracellular space] ⇌ 6 Aminopenicillanic acid [periplasm]
   Genes: phoE or ompF or ompN or ompC
   MetaNetX MNXR95094

Genes: phoE, ompF, ompN, ompC

Subsystem: penicillin breakdown